Reaction: Phenylalanyl-Tryptophanyl-Leucine [side 1] = Phenylalanyl-Tryptophanyl-Leucine [side 2]
Mass and charge balanced. Transport between compartments.
Compounds:
- Phenylalanyl-Tryptophanyl-Leucine (MNXM744844; biggM:phetrpleu), C26H32N4O4, charge 0, SMILES CC(C)C[C@@H](NC(=O)[C@H](CC1=CNC2=C1C=CC=C2)NC(=O)[C@H](N)CC1=CC=CC=C1)C(=O)O

The same reaction in each source database:
- BiGG: Phenylalanyl-Tryptophanyl-Leucine [model boundary] = Phenylalanyl-Tryptophanyl-Leucine [extracellular]

Names: Exchange of PheTrpLeu

Source identifiers: BiGG EX_phetrpleu_e
MetaNetX MNXR157032
